Transport, cytosol in Plasmodium falciparum 3D7
Subsystem of iAM_Pf480, a genome-scale metabolic model of Plasmodium falciparum 3D7. It holds 1 reaction.
The model file names no subsystems; reactions are grouped by the subsystem or pathway that their identifiers have in BiGG, VMH, KEGG or MetaCyc, so a group may be only a fragment of its pathway.

1. AHCYS transport (AHCYSt_c)
   S-Adenosyl-L-homocysteine [chloroplast] ⇌ S-Adenosyl-L-homocysteine [cytosol]